# Carbamoyl-phosphate synthase small chain (carA, PA4758); also called Carbamoyl-phosphate synthetase glutamine chain

Organism: Pseudomonas aeruginosa PAO1
General function: Involved in glutamine catabolic process
Specific function: 2 ATP + L-glutamine + HCO(3)(-) + H(2)O = 2 ADP + phosphate + L-glutamate + carbamoyl phosphate

## Metabolites
Adenosine triphosphate; ADP; Carbamoylphosphate; Carbonic acid; Hydrogen carbonate; Hydrogen ion; Inorganic phosphate; L-Glutamate; L-Glutamine; Phosphate; Water

## Gene Ontology
Function: carbamoyl-phosphate synthase activity; catalytic activity; ligase activity; ligase activity, forming carbon-nitrogen bonds
Process: biosynthetic process; cellular amino acid and derivative metabolic process; cellular amino acid metabolic process; cellular metabolic process; glutamine family amino acid metabolic process; glutamine metabolic process; metabolic process; nitrogen compound metabolic process